Organism: Shewanellaceae
Source: RegPrecise 3
Regulator type: Transcription factor
Regulation mode: repressor
Genomes: Shewanella sp MR-4 (2 genes); Shewanella sp MR-7 (2 genes); Shewanella sp ANA-3 (2 genes); Shewanella oneidensis MR-1 (2 genes); Shewanella piezotolerans WP3 (2 genes); Shewanella frigidimarina NCIMB 400 (2 genes); Shewanella putrefaciens CN-32 (2 genes); Shewanella loihica PV-4 (2 genes); Shewanella baltica OS155 (2 genes); Shewanella sp W3-18-1 (2 genes); Shewanella woodyi ATCC 51908 (2 genes); Shewanella pealeana ATCC 700345 (2 genes); Shewanella sediminis HAW-EB3 (2 genes); Shewanella halifaxensis HAW-EB4 (2 genes)
Most common sites: TTTTGTGCGCACGCACAAAA, TTTTGTGCACACGCACAAAA, TTTTGTGCTCATGCACAAAA, AACTGTGCACGCGCACAAAT, AGTTGTGCGTGTGCACAAAT, ATTTGGGCAAAAGCACAAAT

Regulated gene orthologs, most conserved first:
- grtP (D-glycerate transporter, GntP family): 14 of 14 genomes (Shewmr4_2518, Shewmr7_2586, Shewana3_2684, SO1771, swp_3291, Sfri_2641, Sputcn32_1471, Shew_2533, Sbal_1576, Sputw3181_2630, Swoo_3133, Spea_2713, Ssed_2778, Shal_2799)
- garK (Glycerate kinase (EC 2.7.1.31)): 14 of 14 genomes (Shewmr4_2519, Shewmr7_2587, Shewana3_2685, SO1770, swp_3292, Sfri_2642, Sputcn32_1470, Shew_2534, Sbal_1575, Sputw3181_2631, Swoo_3134, Spea_2714, Ssed_2779, Shal_2800)

Regulog: SdaR - Shewanellaceae
Biological process: Glycerate utilization
Effector: Glycerate
Regulator family: SdaR
